# Substance-Related Disorders
Organism: Homo sapiens
Source: DisGeNet, disease

Members (115):
- ABCC4, ABLIM1, ADARB2, AFF3, AGBL4, AKAP7, ANO4, APPL2, ATP1B1, BCAR3, BPIFA2, C19orf18, C5orf63, CADPS2, CCDC91, CD274, CDCP1, CDH13, CERS6, CFTR, CHCHD3, CHD1L, CHRM2, CHRNA5, CNR1, COLEC12, CSMD1, CSMD3, CSRNP3, CSRP3, CTNNA3, CXCL14, CYP2D6, DDX1, DNAH8, DOCK1, DRD2, DSCAM, EHHADH, EIPR1, ETV6, FAAH, FAM184A, FAM184B, FARP1, FHIT, FHOD3, FKBP15, FRMD4A, GBA3
- GRIA4, GRIK2, GRM5, GRM7, HSPA12A, HYCC1, INSR, KLF12, LDLRAD3, LIMCH1, LRMDA, MACROD2, MKNK1, MPC1, MPP7, MSRA, MYO5C, MYO6, NME7, NPY, NRCAM, NRXN3, OPRD1, OPRM1, OR51E1, PACS1, PARVA, PATJ, PBX1, PCDH15, PDE1C, PIWIL1, PLA2R1, PMAIP1, POLR1D, PRKCE, PRKCH, PRPF4, QSOX1, RAD51B, RHBDD3, RTL6, SAMD4A, SEMA6D, SLC10A2, SLC22A3, SLC2A13, SLC45A2, SLC6A4, SLK
- SPMIP5, SYNE1, TENM2, THSD4, TIAM2, TMPRSS7, TTC21B, WDR11, XKR4, XPO6, XYLT1, ZNF366, ZNF385D, ZNF606, ZNF804A